Biosynthesis of lactocillin in Lactobacillus paragasseri JV-V03

Organism: Lactobacillus paragasseri JV-V03 (NCBI taxon 525326)
Biosynthetic class: ribosomal, RiPP (RiPP type Thiopeptide)
Locus: ACGO02000004.1, positions 9724-23523. Evidence linking the locus to the compound: Knock-out studies
Annotation: completeness complete, quality questionable.

Compounds
- lactocillin: C51H45N13O10S7, 1223.1457 Da; SMILES O=C(NC(C(O)=O)C)C1=CSC(C2=CSC(C3=NC(C4=CSC(C(CSC(C5=CNC6=C5C=CC=C6)=O)NC7=O)=N4)=C(C8=NC(C(NC(C(C)O)C(N/C(C9=NC(C(NC(C%10=NC7CS%10)C(O)C)=O)=CS9)=C\C)=O)=O)=CS8)C=C3)=N2)=N1; bioactivity: antibacterial

Genes, in cluster order
- HMPREF0514_11727 (EFJ68960.1; 120 aa, + strand): hypothetical protein
- frr2 (HMPREF0514_11728, EFJ68961.1; 58 aa, + strand): thiazolylpeptide-type bacteriocin precursor. predicted role: biosynthetic; domains thiostrepton
- HMPREF0514_11729 (EFJ68962.1; 229 aa, + strand): hypothetical protein. predicted role: biosynthetic, additional; domains Thiopeptide_F_RRE
- HMPREF0514_11730 (EFJ68963.1; 585 aa, + strand): YcaO-like family. predicted role: biosynthetic; domains YcaO
- HMPREF0514_11731 (EFJ68964.1; 844 aa, + strand): lantibiotic dehydratase domain protein. predicted role: biosynthetic; domains Lant_dehydr_N
- HMPREF0514_11732 (EFJ68965.1; 280 aa, + strand): thiopeptide-type bacteriocin biosynthesis domain protein. predicted role: biosynthetic; domains Lant_dehydr_C
- HMPREF0514_11733 (EFJ68966.1; 261 aa, + strand): hypothetical protein
- HMPREF0514_11734 (EFJ68967.1; 455 aa, + strand): hypothetical protein
- HMPREF0514_11735 (EFJ68968.1; 69 aa, + strand): hypothetical protein
- acsA-1 (HMPREF0514_11736, EFJ68969.1; 490 aa, + strand): AMP-binding enzyme. predicted role: biosynthetic, additional; domain order AMP-binding; EC 6.2.1.1
- HMPREF0514_11737 (EFJ68970.1; 295 aa, + strand): hydrolase, alpha/beta domain protein. predicted role: biosynthetic, additional; domains PF00561
- HMPREF0514_11738 (EFJ68971.1; 153 aa, + strand): TipAS antibiotic-recognition domain protein
- HMPREF0514_11739 (EFJ68972.1; 295 aa, + strand): ATPase, AAA family
- HMPREF0514_11740 (EFJ68973.1; 203 aa, + strand): site-specific recombinase, phage integrase family. predicted role: other

References: PMID 25215495